SLC4A9 (Homo sapiens): relations recorded in Recon X
The pairs below are inferred automatically from reactions and complexes. Any citations are for those, not for the pair itself.

SLC4A9 catalyses a step that follows the step catalysed by CA1 [PMID 7574487, 11101628, 11172051, 11302728, 11676494, 12027221 and 2 more]; CA12 [PMID 7574487, 11101628, 11172051, 11302728, 11676494, 12027221 and 2 more]; CA13 [PMID 7574487, 11101628, 11172051, 11302728, 11676494, 12027221 and 2 more]; CA2 [PMID 7574487, 11101628, 11172051, 11302728, 11676494, 12027221 and 2 more]; CA3 [PMID 7574487, 11101628, 11172051, 11302728, 11676494, 12027221 and 2 more]; CA4 [PMID 7574487, 11101628, 11172051, 11302728, 11676494, 12027221 and 2 more]; CA7 [PMID 7574487, 11101628, 11172051, 11302728, 11676494, 12027221 and 2 more]; CA9 [PMID 7574487, 11101628, 11172051, 11302728, 11676494, 12027221 and 2 more]; CLTRN [PMID 11302728, 12027221, 14722772, 15632147, 18195088, 18400692 and 2 more]; LPO [PMID 10753880, 11302728, 12027221, 14722772]; PRDX6 [PMID 10753880, 11302728, 12027221, 14722772]; RRM1 [PMID 1324004, 2206910, 11302728, 12027221, 12719981, 14722772 and 4 more]; RRM2 [PMID 1324004, 2206910, 11302728, 12027221, 12719981, 14722772 and 4 more]; RRM2B [PMID 1324004, 2206910, 11302728, 12027221, 12719981, 14722772 and 4 more]; SLC11A2 [PMID 11076394, 11076396, 11302728, 12027221, 14579113, 14722772]; SLC12A1 [PMID 7629105, 8640224, 9235899, 9651366, 10347222, 10362779 and 11 more]; SLC12A3 [PMID 8528245, 8670281, 8812482, 9235899, 9651366, 10347222 and 10 more]; SLC12A4 [PMID 8663127, 10187864, 10347194, 10600773, 11302728, 12027221 and 4 more]; SLC12A5 [PMID 8663127, 10187864, 10347194, 10600773, 11302728, 12027221 and 4 more]; SLC12A6 [PMID 8663127, 10187864, 10347194, 10600773, 11302728, 12027221 and 4 more]; SLC12A7 [PMID 8663127, 10187864, 10347194, 10600773, 11302728, 12027221 and 4 more]; SLC13A3 [PMID 9235899, 9651366, 10347222, 10362779, 10545938, 10794676 and 10 more]; SLC26A1 [PMID 11302728, 12027221, 12759755, 14722772]; SLC26A11 [PMID 11302728, 12027221, 12759755, 14722772]; SLC26A2 [PMID 11302728, 12027221, 12759755, 14722772].
SLC4A9 catalyses a step that follows the step catalysed by SLC26A3 [PMID 11302728, 12027221, 12759755, 14722772]; SLC26A4 [PMID 11302728, 12027221, 12759755, 14722772]; SLC26A7 [PMID 11302728, 12027221, 12759755, 14722772]; SLC26A9 [PMID 11302728, 12027221, 12759755, 14722772]; SLC4A10 [PMID 9235899, 9651366, 10347222, 10362779, 10545938, 10978526 and 7 more]; SLC4A7 [PMID 10993873, 11302728, 11875267, 12027221, 14722772]; SLC4A8 [PMID 9235899, 9651366, 10347222, 10362779, 10545938, 10978526 and 7 more]; SLC6A14 [PMID 9235899, 9651366, 10347222, 10362779, 10446133, 10545938 and 9 more]; SLC6A20 [PMID 9235899, 9651366, 10347222, 10362779, 10545938, 10978526 and 11 more]; SLC6A5 [PMID 8183239, 9235899, 9651366, 9845349, 10347222, 10362779 and 10 more]; SLC6A6 [PMID 1324004, 2206910, 8010975, 9235899, 9651366, 10347222 and 14 more]; SLC7A9 [PMID 11076394, 11076396, 11302728, 12027221, 12811560, 14579113 and 1 more]; SLCO1A2 [PMID 8787677, 9007731, 9334206, 11302728, 12027221, 12507753 and 1 more]; SLCO1B1 [PMID 9007731, 9334206, 10358072, 11302728, 12027221, 12507753 and 1 more]; SLCO1C1 [PMID 9007731, 9334206, 11302728, 12027221, 12507753, 14722772]; SLCO2A1 [PMID 8787677, 9334206, 11302728, 12027221, 12507753, 14722772]; SLCO2B1 [PMID 9007731, 9334206, 11302728, 12027221, 12507753, 14722772]; SLCO3A1 [PMID 8787677, 9007731, 9334206, 11302728, 12027221, 12507753 and 1 more]; SLCO4A1 [PMID 8787677, 9007731, 9334206, 11302728, 12027221, 12507753 and 1 more].
SLC4A9 catalyses a step that precedes the step catalysed by ACACA [PMID 11302728, 12027221, 14722772]; ACACB [PMID 11302728, 12027221, 14722772]; CA1 [PMID 7574487, 11101628, 11172051, 11302728, 11676494, 12027221 and 2 more]; CA12 [PMID 1311094, 2111324, 7574487, 7625839, 9054574, 9235899 and 26 more]; CA13 [PMID 7574487, 11101628, 11172051, 11302728, 11676494, 12027221 and 2 more]; CA2 [PMID 7574487, 11101628, 11172051, 11302728, 11676494, 12027221 and 2 more]; CA3 [PMID 7574487, 11101628, 11172051, 11302728, 11676494, 12027221 and 2 more]; CA4 [PMID 1311094, 2111324, 7574487, 7625839, 9054574, 9235899 and 26 more]; CA7 [PMID 7574487, 11101628, 11172051, 11302728, 11676494, 12027221 and 2 more]; CA9 [PMID 1311094, 2111324, 7574487, 7625839, 9054574, 9235899 and 26 more]; CAD [PMID 11302728, 12027221, 14722772]; CLTRN [PMID 11302728, 12027221, 14722772, 15632147, 18195088, 18400692 and 2 more]; LPO [PMID 10753880, 11302728, 12027221, 14722772]; PRDX6 [PMID 10753880, 11302728, 12027221, 14722772]; RRM1 [PMID 1324004, 2206910, 11302728, 12027221, 12719981, 14722772 and 4 more]; RRM2 [PMID 1324004, 2206910, 11302728, 12027221, 12719981, 14722772 and 4 more]; RRM2B [PMID 1324004, 2206910, 11302728, 12027221, 12719981, 14722772 and 4 more]; SLC11A2 [PMID 11076394, 11076396, 11302728, 12027221, 14579113, 14722772]; SLC12A1 [PMID 7629105, 8640224, 9235899, 9355073, 9585600, 9651366 and 13 more]; SLC12A3 [PMID 8528245, 8670281, 8812482, 9235899, 9651366, 10347222 and 12 more]; SLC12A4 [PMID 8663127, 10187864, 10347194, 10600773, 11302728, 12027221 and 4 more]; SLC12A5 [PMID 8663127, 10187864, 10347194, 10600773, 11302728, 12027221 and 4 more]; SLC12A6 [PMID 8663127, 10187864, 10347194, 10600773, 11302728, 12027221 and 4 more]; SLC12A7 [PMID 8663127, 10187864, 10347194, 10600773, 11302728, 12027221 and 4 more]; SLC13A3 [PMID 9235899, 9651366, 10347222, 10362779, 10545938, 10794676 and 10 more].
SLC4A9 catalyses a step that precedes the step catalysed by SLC26A1 [PMID 11302728, 12027221, 12759755, 14722772]; SLC26A11 [PMID 11302728, 12027221, 12759755, 14722772]; SLC26A2 [PMID 11302728, 12027221, 12759755, 14722772]; SLC26A3 [PMID 11302728, 12027221, 12759755, 14722772]; SLC26A4 [PMID 11302728, 12027221, 12759755, 14722772]; SLC26A7 [PMID 11302728, 12027221, 12759755, 14722772]; SLC26A9 [PMID 11302728, 12027221, 12759755, 14722772]; SLC4A10 [PMID 9235899, 9651366, 10347222, 10362779, 10545938, 10978526 and 7 more]; SLC4A7 [PMID 10993873, 11302728, 11875267, 12027221, 14722772]; SLC4A8 [PMID 9235899, 9651366, 10347222, 10362779, 10545938, 10978526 and 7 more]; SLC6A14 [PMID 9235899, 9651366, 10347222, 10362779, 10446133, 10545938 and 11 more]; SLC6A20 [PMID 9235899, 9651366, 10347222, 10362779, 10545938, 10978526 and 12 more]; SLC6A5 [PMID 8183239, 9235899, 9651366, 9845349, 10347222, 10362779 and 11 more]; SLC6A6 [PMID 1324004, 2206910, 8010975, 9235899, 9651366, 10347222 and 14 more]; SLC7A9 [PMID 11076394, 11076396, 11302728, 12027221, 12811560, 14579113 and 1 more]; SLCO1A2 [PMID 8787677, 9007731, 9334206, 11302728, 12027221, 12507753 and 1 more]; SLCO1B1 [PMID 9007731, 9334206, 10358072, 11302728, 12027221, 12507753 and 1 more]; SLCO1C1 [PMID 9007731, 9334206, 11302728, 12027221, 12507753, 14722772]; SLCO2A1 [PMID 8787677, 9334206, 11302728, 12027221, 12507753, 14722772]; SLCO2B1 [PMID 9007731, 9334206, 11302728, 12027221, 12507753, 14722772]; SLCO3A1 [PMID 8787677, 9007731, 9334206, 11302728, 12027221, 12507753 and 1 more]; SLCO4A1 [PMID 8787677, 9007731, 9334206, 11302728, 12027221, 12507753 and 1 more].
SLC4A9 controls transport of the chemical chloride [PMID 11302728, 12027221, 14722772]; hydrogencarbonate [PMID 9235899, 9651366, 10347222, 10362779, 10545938, 10978526 and 6 more].